Organism: Neisseria gonorrhoeae (strain NCCP11945)

Sub-pathway: S-adenosyl-L-methionine from L-methionine
Step 1 of 1: S-adenosylmethionine synthase, gene metK (NGK_0150), UniProt B4RQ36, EC 2.5.1.6
  L-methionine + ATP + H2O = S-adenosyl-L-methionine + phosphate + diphosphate [RHEA:21080]
  Cofactors: Mg(2+), K(+)
  Location: Cytoplasm
  Function: Catalyzes the formation of S-adenosylmethionine (AdoMet) from methionine and ATP. The overall synthetic reaction is composed of two sequential steps, AdoMet formation and the subsequent tripolyphosphate hydrolysis which occurs prior to release of AdoMet from the enzyme.
  Evidence for the pathway: by sequence model

Pathway: S-adenosyl-L-methionine biosynthesis (amino-acid biosynthesis) in Neisseria gonorrhoeae (strain NCCP11945).
